A human gene variant entry

## Variations
- mutations; OmimVar: 137140

## Networks
- Neuroactive ligand signaling (nt06544)

## Diseases
- Early infantile epileptic encephalopathy (H00606)
- Alcohol dependence (H01611)

This variant is GABRA2 mutation.
KEGG variant 2555v1, Homo sapiens
Type: Loss of function
Gene: GABRA2  gamma-aminobutyric acid receptor subunit alpha-2 isoform a precursor

## References
- Maljevic S et al. Novel GABRA2 variants in epileptic encephalopathy and intellectual disability with seizures. Brain 142:e15 (2019) doi:10.1093/brain/awz079
- Edenberg HJ et al. Variations in GABRA2, encoding the alpha 2 subunit of the GABA(A) receptor, are associated with alcohol dependence and with brain oscillations. Am J Hum Genet 74:705-14 (2004) doi:10.1086/383283
